PB28 compound
Cavia, Comparative Toxicogenomics Database, MeSH C513937

Interactions in context:
- PB28 compound inhibits the reaction [Pentazocine binds to SIGMAR1 protein] (PMID 21229979)
